tRNA wybutosine-synthesizing protein 2
KEGG ortholog K07055
Symbol: TRM12, TYW2
EC: 2.5.1.114

[Functional classification]
- KEGG Orthology (KO) > Brite Hierarchies > Protein families: genetic information processing > Transfer RNA biogenesis
- Enzymes > 2. Transferases > 2.5  Transferring alkyl or aryl groups, other than methyl groups > 2.5.1  Transferring alkyl or aryl groups, other than methyl groups (only sub-subclass identified to date) > 2.5.1.114  tRNAPhe (4-demethylwyosine37-C7) aminocarboxypropyltransferase
- Transfer RNA biogenesis > Eukaryotic type > tRNA modification factors > Methyltransferases

[Genes in model organisms]
- Homo sapiens (human): TYW2
- Mus musculus (house mouse): Tyw2
- Caenorhabditis elegans (nematode): F40F9.10
- Saccharomyces cerevisiae (budding yeast): TRM12
- Rattus norvegicus (rat): Tyw2
- Danio rerio (zebrafish): tyw2
- Schizosaccharomyces pombe (fission yeast): trm12

[Cross-references]
- COG: COG2520

[References]
- Kalhor HR et al. A novel methyltransferase required for the formation of the hypermodified nucleoside wybutosine in eucaryotic tRNA. Biochem Biophys Res Commun 334:433-40 (2005) doi:10.1016/j.bbrc.2005.06.111
- Noma A et al. Biosynthesis of wybutosine, a hyper-modified nucleoside in eukaryotic phenylalanine tRNA. EMBO J 25:2142-54 (2006) doi:10.1038/sj.emboj.7601105
